An enzyme

## Reaction
isochorismate + H2O = (2S,3S)-2,3-dihydroxy-2,3-dihydrobenzoate + pyruvate

## Reactions in KEGG
Isochorismate + H2O <=> (2S,3S)-2,3-Dihydro-2,3-dihydroxybenzoate + Pyruvate (R03037)

## Substrates
isochorismate; H2O

## Products
(2S,3S)-2,3-dihydroxy-2,3-dihydrobenzoate; pyruvate

## Pathways
Biosynthesis of siderophore group nonribosomal peptides (map01053)
Biosynthesis of secondary metabolites (map01110)

Name of this enzyme: isochorismatase
EC 3.3.2.1
Class: Hydrolases > Acting on ether bonds > Ether hydrolases
Systematic name: isochorismate pyruvate-hydrolase
Also called: 2,3-dihydro-2,3-dihydroxybenzoate synthase; 2,3-dihydroxy-2,3-dihydrobenzoate synthase; 2,3-dihydroxy-2,3-dihydrobenzoic synthase

## Comment
The enzyme is involved in the biosynthesis of several siderophores, such as 2,3-dihydroxybenzoylglycine, enterobactin, bacillibactin, and vibriobactin.

## Orthologs
bifunctional isochorismate lyase / aryl carrier protein (entB, dhbB, K01252): E. coli entB

## History
EC 3.3.2.1 created 1972

## References
Young IG and Gibson F. Regulation of the enzymes involved in the biosynthesis of 2,3-dihydroxybenzoic acid in Aerobacter aerogenes and Escherichia coli. Biochim Biophys Acta 177:401-11 (1969) PMID:4306838
